Pathway figure: ET‐induced regulatory model consisting of CrEIN3 and CrEIL1 in the regulation of the MIAs production in C
Paper: Combined Transcriptomic and Metabolomic Analysis Reveals an Ethylene‐Activated Regulatory Model on Monoterpenoid Indole Alkaloid Biosynthesis in Catharanthus roseus
. Bofu Deng, et al. Plant Biotechnol J. 2026 Feb;24(2). PMC12906820, F7

Caption: ET‐induced regulatory model consisting of CrEIN3 and CrEIL1 in the regulation of the MIAs production in C. roseus. Under the induction of ET signal, CrEIN3 activated the downstream MIAs pathway by binding to the SGD promoter, and also upregulated the expression of SAT, CS, TS and PRX1. CrEIL1 interacted with BIS2 and strengthen the activation on the transcriptional activity of iridoid pathway genes. Meanwhile, both CrEIN3 and CrEIL1 activated the expression of ORCA3 and repressed the expression of CrGBF1 and CrZCT1 to enhance the upstream MIAs metabolism, which further lead to a boost of vinblastine accumulation
